MNXR178066: Branched-chain acyl-CoA dehydrogenase

Reaction: FADH2 (MNXM1105762) + tiglyl-CoA (MNXM738797) = FAD (MNXM1364149) + (2S)-2-methylbutanoyl-CoA (MNXM1364163)
Not balanced or not checked.
EC numbers: 1.3.99.12 (Transferred entry: 1.3.8.5)

The same reaction in each source database:
- ModelSEED rxn27498 (Branched-chain acyl-CoA dehydrogenase; 2-MEBUCOA-FAD-RXN.m; 2-methylacyl-CoA dehydrogenase): FAD + 4 H+ + 2-Methylbutyryl-CoA = FADH2 + tiglyl-CoA
